The Synthetic Ion Channel Formed by Multiblock Amphiphile with Anisotropic Dual-Stimuli-Responsiveness (ChMAAR) Family. (TC 1.D.148)
============================================================

Transporter Classification Database family. Class 1: Channels/Pores; subclass 1.D: Non-Ribosomally Synthesized Channels.

The Synthetic Ion Channel Formed by Multiblock Amphiphile with Anisotropic Dual-Stimuli-Responsiveness (ChMAAR) Family Inspired by the structures and functions of natural ion channels that can respond to multiple stimuli in an anisotropic manner, Sasaki et al. 2021 developed multiblock amphiphile VF. When VF was incorporated into lipid bilayer membranes, VF formed a supramolecular ion channel whose ion transport properties were controllable by the polarity and amplitude of the applied voltage. Microscopic emission spectroscopy revealed that VF changed its molecular conformation in response to the applied voltage. Furthermore, the ion transport property of VF could be reversibly switched by the addition of (R)-propranolol, an aromatic amine known as an antiarrhythmic agent, followed by the addition of beta-cyclodextrin for its removal. The highly regulated orientation of VF allowed for an anisotropic dual-stimuli-responsiveness as a synthetic ion channel (Sasaki et al. 2021).